Organism: Ehrlichia ruminantium (strain Welgevonden)

Member: Flavin-dependent thymidylate synthase, gene thyX (Erum6790), UniProt Q5HAK2, EC 2.1.1.148
  dUMP + (6R)-5,10-methylene-5,6,7,8-tetrahydrofolate + NADPH + H(+) = dTMP + (6S)-5,6,7,8-tetrahydrofolate + NADP(+) [RHEA:29043]
  Cofactors: FAD
  Function: Catalyzes the reductive methylation of 2'-deoxyuridine-5'-monophosphate (dUMP) to 2'-deoxythymidine-5'-monophosphate (dTMP) while utilizing 5,10-methylenetetrahydrofolate (mTHF) as the methyl donor, and NADPH and FADH(2) as the reductant.
  Evidence for the pathway: by sequence model

Pathway: dTTP biosynthesis (pyrimidine metabolism) in Ehrlichia ruminantium (strain Welgevonden).
